MIR106A (Homo sapiens): relations recorded in Comparative Toxicogenomics Database
This database curates links between chemicals and genes. Its gene-to-gene pairs are inferred by rule, often only because both genes are linked to the same chemical, so the cited papers may not show a direct effect.

MIR106A controls expression of CDKN1A [PMID 29743969]; CEBPE [PMID 29743969]; ULK1 [PMID 29743969].
MIR106A is affected by Arsenic [PMID 27838757]; Silver [PMID 24974767]; all-trans-retinoic acid [PMID 18941112]; arsenic trichloride [PMID 21750348]; benzo[a]pyrene [PMID 27901495]; benzo[a]pyrene diol epoxide I [PMID 20889678]; bisphenol A [PMID 20417706]; doxorubicin [PMID 34648132]; formaldehyde [PMID 21147603]; sodium arsenite [PMID 29207610, 34032870].